Pathway figure: Angiotensin II and T lymphocytes activation during COVID-19 best scenario
Paper: Does Angiotensin II Peak in Response to SARS-CoV-2?. Léder Leal Xavier, et al. Front Immunol. 2020;11:577875. PMC7842149, F3
Candidate Homo sapiens genes, from OCR of the figure and alias matching: TMPRSS2, AIR, ADAM17, TH

Caption: Angiotensin II and T lymphocytes activation during COVID-19 best scenario. (A) 1: Reduction in tACE2 following SARS-CoV-2 infection. 2: ANG II will increase and 3: act as a co-stimulatory molecule in T lymphocytes activation acting via AT1R, which are expressed in CD8+ cells. 4: ANG II is also expressed by T lymphocytes, enhancing AT1R activation in an autocrine and intracrine manner. 5:AT1R activation stimulates CD8+ cells to produce both TNF-α and IFN-γ. 6: TNF-α will increase TH1 differentiation, and, together with IFN-γ, activate the inflammatory response. 7: TNF- α will also activate ADAM-17 activity leading to 8: increase the biologically active sACE2 and, 9: maintaining ANG 1-7 levels. 10: ANG 1-7, which has anti-inflammatory characteristics, will counterbalance TNF-α and IFN-γ direct effects via MasR pathway. Taken together, these alterations would lead to a proper immune response to SARS-CoV-2 infection. (B) Angiotensin II and T lymphocytes activation during COVID-19 worse scenario. 1: tACE2 levels are reduced following SARS-CoV-2 infection. 2: ANG II levels remain the same or are even low (see , COVID-19 Worse Scenario), 3: maintaining the AT1R activation in CD8+ cells at normal levels. 4: As a result, IFN-γ and TNF-α levels remain the same, 5: affecting the beginning of inflammatory response. 6: ADAM-17 activity is equal or reduced, 7: leading to reduced biologically active sACE2 levels. 8: consequently, ANG 1-7 levels are reduced. 9: This unbalanced immune response could not be adequate to combat SARS-CoV-2 infection.
